Organism: Bartonella quintana str. Toulouse
Source: RegPrecise 3
Regulator type: Transcription factor
Regulation mode: repressor
Size: 7 genes in 4 operons
Method: comparative genomics reconstruction; positions are relative to the first gene's start codon

Regulated operons:
- sufS2-sufB-sufC-sufD. Site: TTTGAGTGCATTTTTCAAG at -75 (score 4.5). Genes: sufS2 (BQ05940): Cysteine desulfurase (EC 2.8.1.7); sufB (BQ05950): ABC transporter involved in Fe-S cluster assembly, permease protein; sufC (BQ05960): ABC transporter involved in Fe-S cluster assembly, ATP-binding protein; sufD (BQ05970): ABC transporter involved in Fe-S cluster assembly, permease protein.
- shmR. Site: CTTGACTGCTTTTATCATG at -158 (score 5.1). Genes: shmR (BQ04160): Outer membrane heme receptor, TonB-dependent.
- tonB. Site: CATGATAAAAGCAGTCAAG at -100 (score 5.1). Genes: tonB (BQ04170): Ferric siderophore transport system energy transducer.
- hbpA. Site: CAGGACTCATATTATCATG at -260 (score 4.4). Genes: hbpA (BQ02420): Hemin binding protein A.

Regulon: RirA regulon
Biological process: Iron homeostasis
Effector: Iron ion, (Fe2+)
Regulator family: Rrf2
Regulator locus tag: BQ04990
Regulog: RirA - Rhizobiales
